Organisms with evidence: Fusarium heterosporum
Source: MetaCyc
The source copy stores no step order; order and directions below are inferred from shared metabolites.

Reactions in order:
1. a (5E,7E,9E,11E,13E)-3,7,11,13-tetramethylpentadeca-5,7,9,11,13-pentaene-2,4-dioyl-[acp] + L-tyrosine + ATP => fusaridione A + a soluble [acyl-carrier protein] + AMP + diphosphate + H+ (EC 6.3.2.-)
   enzyme: fusaridionone A synthetase [Fusarium heterosporum], encoded by fsdS (Q5SBL6)
   follows step 2
2. 4 S-adenosyl-L-methionine + acetyl-CoA + 6 malonyl-CoA + a soluble [acyl-carrier protein] + 5 NADPH + 7 H+ => a (5E,7E,9E,11E,13E)-3,7,11,13-tetramethylpentadeca-5,7,9,11,13-pentaene-2,4-dioyl-[acp] + 7 coenzyme A + 4 S-adenosyl-L-homocysteine + 6 CO2 + 5 NADP+ + 5 H2O (EC 2.3.1.-)
   enzyme: trans-enoyl reductase [Fusarium heterosporum], encoded by fsdC (S0ASL9)
   enzyme: fusaridione synthetase [Fusarium heterosporum], encoded by fsdS (Q5SBL6)
3. fusaridione A + H2O => fusaridione A (open ring) (spontaneous)
   follows step 1

Genes (2): fsdS, fsdC

Pathway name: fusaridione A biosynthesis

Identifier: PWY-7670
Pathway class: Antibiotic Biosynthesis; Polyketide Biosynthesis
Expected taxonomic range: Fungi
